Agonism, Androgen receptor leads to Increased, Differentiation to Testis
Key event relationship 2260, AOP-Wiki
Upstream event: Agonism, Androgen receptor
Downstream event: Increased, Differentiation to Testis

Taxa (evidence): zebrafish (high), medaka
Life stages: Development (high)
Sex: Unspecific (high)

Part of:
- Androgen receptor agonism leading to male-biased sex ratio (AOP 376)

Description:
This key event relationship links androgen receptor agonism in teleost fish during gonadogenesis to increased differentiation to testis. Sex determination in teleost fishes is highly plastic; it can be genetically or environmentally influenced. Species with environmentally-based sex determination in particular can be very sensitive to exogenous chemicals during the period of differentiation. Exogenous hormones are of ecological concern because they have the potential to alter gonad development and sex differentiation. Activation of the androgen receptor (AR) by endogenous androgens plays a crucial role in normal sex differentiation, sexual maturation, and spermatogenesis in vertebrates and inappropriate signaling by exogenous AR agonists can disrupt theses processes. For example, studies have shown that during early development in some teleost species, exposure to androgenic steroids can induce complete gonadal sex inversion, resuting in increased differentiation to testis.

Weight of evidence:
See below.

Biological plausibility:
The biological plausibility linking AR activation to increased differentiation to testis is very strong. Actions of androgens are mediated by the AR, a ligand-dependent transcription factors (Hossain et al., 2008). Steroidal androgens act by entering the cell and forming a complex with the AR, resulting in conformational change (Bohen et al., 1995; Pratt and Toft, 1997). The ligand-AR complex is translocated to the nucleus where it binds to specific short DNA sequences thereby activating transcripton of androgen regulated genes (Harbott et al., 2009). During sexual development, endogenous androgen can therefore induce the upregulation of many genes involved in the male developmental pathway, including gonad development/differentiation.

Empirical evidence:
Several studies with zebrafish (Danio rerio) with the known AR agonist 17β-trenbolone has shown to cause a concentration dependent increased differentiation to testis when exposed during the critical period of differentiation. This was evidenced via histological examinations to determine gonad maturation and sperm stage (Orn et al., 2006; Holbech et al. 2006; Morthorst et al., 2010; Baumann et al., 2015).
Additional studies with zebrafish exposed to dihydrotestosterone, another well established AR agonist, increased differentiation to testes was evidenced via the upregulation of dmrt1 and apoptosis-related genes but suppressed the transcription of cyp19a1a (aromtatase) during the sex differentiation period (Shi et al., 2018).
In similar studies using Japanese medaka (Oryzias latipes) exposure to 17β-trenbolone and dihydrotestosterone induced masculinization of both secondary sex characteristics and gonads when fish were exposed during development (Seki et al., 2004; Orn et al., 2006)​​​​​​.

Uncertainties and inconsistencies:
Due to substantial taxonomic variation in the role that steroid signaling plays in gonadal differentiation, the range of species that this key event relationship applies to is uncertain.

Known modulating factors:
There are almost certainly many factors that could modulate this KER, but a systematic description of these is not currently possible.
Modulating Factor (MF) | MF Specification | Effect(s) on the KER | Reference(s)
| | |

Quantitative understanding:
There are too few data to develop a quatitative understanding of the linkage between AR activation and increased differentiation to testis.

Response-response relationship:
Not applicable.

Time scale:
The timeframe for differentiation of the bipotential gonad is species-dependent occurring, for example, over the course of days to weeks in most fishes. However, this period of time could be substantially longer in long-lived species.

Feedback loops:
None known.

Taxonomic applicability:
Life Stage
The life stage applicable to this KER is developing embryos and juveniles prior to- or during the gonadal developmental stage. This KER is not applicable to sexually differentiated adults.
Sex
The molecular initiating event for this KER occurs prior to gonad differentiation. Therefore, this AOP is only applicable to sexually undifferentiated individuals.
Taxonomic
Most evidence for this KER is derived from fish in the class Osteichthyes. Both phylogenetic analysis and evaluation of protein sequence conservation via SeqAPASS (https://seqapass.epa.gov/seqapass/) has shown that the structure of the AR is well conserved among most jawed vertebrates (LaLone et al. 2018). This KER is not expected to apply to mammals, birds, or other jawed vertebrates with genetic sex determination. However, it may be applicable to fishes, amphibians, and reptiles with environmentally-dependent sex determination, although outcomes may differ across physiologically different taxa. The present KER is not considered relevant to Agnathans since the AR appears not to be present in jawless fishes (Thornton 2001; Hossain et al 2008).

References:
Baumann, L., Knörr, S., Keiter, S., Nagel, T., Rehberger, K., Volz, S., Oberrauch, S., Schiller, V., Fenske, M., Holbech, H., Segner, H., & Braunbeck, T. (2014). Persistence of endocrine disruption in zebrafish (Danio rerio) after discontinued exposure to the androgen 17β-trenbolone. Environmental toxicology and chemistry, 33(11), 2488–2496. https://doi.org/10.1002/etc.2698
Bohen, S. P., Kralli, A., & Yamamoto, K. R. (1995). Hold 'em and fold 'em: chaperones and signal transduction. Science (New York, N.Y.), 268(5215), 1303–1304. https://doi.org/10.1126/science.7761850
Harbott, L. K., Burmeister, S. S., White, R. B., Vagell, M., & Fernald, R. D. (2007). Androgen receptors in a cichlid fish, Astatotilapia burtoni: structure, localization, and expression levels. The Journal of comparative neurology, 504(1), 57–73. https://doi.org/10.1002/cne.21435
Hossain, M. S., Larsson, A., Scherbak, N., Olsson, P. E., & Orban, L. (2008). Zebrafish androgen receptor: isolation, molecular, and biochemical characterization. Biology of reproduction, 78(2), 361–369. https://doi.org/10.1095/biolreprod.107.062018
LaLone, C.A., D.L. Villeneuve, J.A. Doering, B.R. Blackwell, T.R. Transue, C.W. Simmons, J. Swintek, S.J. Degitz, A.J. Williams and G.T. Ankley. 2018. Evidence for cross-species extrapolation of mammalian-based high-throughput screening assay results. Environ. Sci. Technol. 52, 13960-13971.
Morthorst, J. E., Holbech, H., & Bjerregaard, P. (2010). Trenbolone causes irreversible masculinization of zebrafish at environmentally relevant concentrations. Aquatic toxicology (Amsterdam, Netherlands), 98(4), 336–343. https://doi.org/10.1016/j.aquatox.2010.03.008
Orn, S., Yamani, S., & Norrgren, L. (2006). Comparison of vitellogenin induction, sex ratio, and gonad morphology between zebrafish and Japanese medaka after exposure to 17alpha-ethinylestradiol and 17beta-trenbolone. Archives of environmental contamination and toxicology, 51(2), 237–243. https://doi.org/10.1007/s00244-005-0103-y
Pratt, W. B., & Toft, D. O. (1997). Steroid receptor interactions with heat shock protein and immunophilin chaperones. Endocrine reviews, 18(3), 306–360. https://doi.org/10.1210/edrv.18.3.0303
Seki, M., Yokota, H., Matsubara, H., Maeda, M., Tadokoro, H., & Kobayashi, K. (2004). Fish full life-cycle testing for androgen methyltestosterone on medaka (Oryzias latipes). Environmental toxicology and chemistry, 23(3), 774–781. https://doi.org/10.1897/03-26
Shi, W. J., Jiang, Y. X., Huang, G. Y., Zhao, J. L., Zhang, J. N., Liu, Y. S., Xie, L. T., & Ying, G. G. (2018). Dydrogesterone Causes Male Bias and Accelerates Sperm Maturation in Zebrafish ( Danio rerio). Environmental science & technology, 52(15), 8903–8911. https://doi.org/10.1021/acs.est.8b02556
Thornton J. W. (2001). Evolution of vertebrate steroid receptors from an ancestral estrogen receptor by ligand exploitation and serial genome expansions. Proceedings of the National Academy of Sciences of the United States of America, 98(10), 5671–5676. https://doi.org/10.1073/pnas.091553298